Organism: Homo sapiens
Location: Secreted
General function: Involved in heme binding
Specific function: Heme-binding protein which promotes neuronal but not astrocyte differentiation
Domains: Cyt-b5 (PF00173)

Associated metabolites
Heme

Gene Ontology
Function: cation binding; heme binding; iron ion binding; transition metal ion binding; binding; metal ion binding; ion binding

References
PMID 14702039, PMID 15489334, PMID 16959974

Protein: Neuferricin (gene CYB5D2, UniProt Q8WUJ1, HMDBP08632, locus 17p13.2); also called Cytochrome b5 domain-containing protein 2